hsa-miR-6861-5p
Mus musculus, miRTarBase

Content: experimentally tested microRNA to target interactions; genes are those of the organism named

Weak evidence from HITS-CLIP聽, PMID 24038734 (1):
Tmem127
